Linking Metabolic QTLs with Network and cis-eQTLs Controlling Biosynthetic Pathways
Linking Metabolic QTLs with Network and cis-eQTLs Controlling Biosynthetic Pathways. Adam M Wentzell, et al. PLoS Genet. 2007 Sep;3(9):e162. PMC1976331, F4

Results of ANOVA testing of all identified aliphatic glucosinolate QTLs for significant impact upon the accumulation of individual glucosinolate metabolites, transcript level of all biosynthetic genes, total aliphatic glucosinolate content, and the average expression of the aliphatic glucosinolate biosynthetic pathway is presented graphically. The genes and metabolites are shown with respect to the currently theorized biosynthetic pathway. Trait abbreviations are as listed in . Gene names are as listed in , and TAIR locus identifiers are used for gene families where there is no settled naming system.Cells within boxes represent aliphatic glucosinolate QTLs. The legend at the bottom right contains the QTL name. Cells representing QTLs significantly controlling the represented trait are colored to show the directionality of the allele substitution effect; a positive effect of the Bay-0 allele is blue, and a positive effect of the Sha allele is red. Dark red and dark blue show that the allele substitution at the given QTL led to greater than 50% phenotypic change in the trait, while the lighter colors represent QTLs of smaller phenotypic effect. Significant epistasis between the GSL.Aliph.AOP, GSL.Aliph.Elong, and GSL.Aliph.V.66 QTLs are shown by black cross-hatching within the respectively labeled cell. For example, but-3-enyl is controlled by QTL at GSL.AOP, GSL.Elong, and GSL.I.20 with epistasis between the GSL.AOP and GSL.Elong loci. QTLs for gene expression are shown in smaller font with a smaller ANOVA box, while QTLs for metabolites are shown in bold larger font with a larger box.(A) QTLs for the whole pathway broken down into individual metabolites and transcripts.(B) QTLs for total aliphatic glucosinolate content and the mean z-score for the biosynthetic pathway.
